Reaction: 3-Methylpyrrole-2,4-dicarboxylic acid + 3-Amino-4,7-dihydroxycoumarin + ATP <=> 5-[[(4,7-Dihydroxy-2-oxo-2H-1-benzopyran-3-yl)amino]carbonyl]-4-methyl-1H-pyrrole-3-carboxylate + AMP + Diphosphate
KEGG reaction R06777

## Equation
3-Methylpyrrole-2,4-dicarboxylic acid + 3-Amino-4,7-dihydroxycoumarin + ATP <=> 5-[[(4,7-Dihydroxy-2-oxo-2H-1-benzopyran-3-yl)amino]carbonyl]-4-methyl-1H-pyrrole-3-carboxylate + AMP + Diphosphate

## Compounds
  ATP (C00002, C10H16N5O13P3)
  Diphosphate (C00013, H4P2O7)
  AMP (C00020, C10H14N5O7P)
  3-Amino-4,7-dihydroxycoumarin (C12468, C9H7NO4)
  3-Methylpyrrole-2,4-dicarboxylic acid (C12477, C7H7NO4)
  5-[[(4,7-Dihydroxy-2-oxo-2H-1-benzopyran-3-yl)amino]carbonyl]-4-methyl-1H-pyrrole-3-carboxylate (C20637, C16H12N2O7)

## Substrate-product pairs
  3-Methylpyrrole-2,4-dicarboxylic acid / 5-[[(4,7-Dihydroxy-2-oxo-2H-1-benzopyran-3-yl)amino]carbonyl]-4-methyl-1H-pyrrole-3-carboxylate (RC00162)
  3-Amino-4,7-dihydroxycoumarin / 5-[[(4,7-Dihydroxy-2-oxo-2H-1-benzopyran-3-yl)amino]carbonyl]-4-methyl-1H-pyrrole-3-carboxylate (RC00416)

## Pathways
  Novobiocin biosynthesis (map00401)
  Biosynthesis of secondary metabolites (map01110)

## Orthologs
  8-demethylnovobiocic acid synthase (novL, cloL, K12709)

## Comment
  ligase, CouL
